Organism: Clostridium kluyveri (strain NBRC 12016)

Sub-pathway: L-glutamate 5-semialdehyde from L-glutamate
Step 2 of 2: Gamma-glutamyl phosphate reductase, gene proA (CKR_2429), UniProt B9E4Q5, EC 1.2.1.41
  L-glutamate 5-semialdehyde + phosphate + NADP(+) = L-glutamyl 5-phosphate + NADPH + H(+) [RHEA:19541]
  Location: Cytoplasm
  Evidence for the pathway: by sequence model

Pathway: L-proline biosynthesis (amino-acid biosynthesis) in Clostridium kluyveri (strain NBRC 12016).
